Organism: Homo sapiens
Source: OmniPath curated transcription factor targets

Targets, with the resources that list them (5):
- IL2 (interleukin 2): PAZAR; PMID 1707162, 2848811
- CD40LG (CD40 ligand): PAZAR; PMID 8631992
- CSF2 (colony stimulating factor 2): PAZAR; PMID 12760745
- IL5 (interleukin 5): PAZAR; PMID 11579103, 7592673, 7615560, 9234684
- IL4 (interleukin 4): PAZAR; PMID 10772943, 9310836

Transcription factor: NFAM1 (NFAT activating protein with ITAM motif 1)
